Sarcosine
Danio rerio, Comparative Toxicogenomics Database, MeSH D012521

Effects on cell and tissue processes:
- [prothioconazole affects regulation of cellular amino acid metabolic process] which results in increased abundance of Sarcosine, in Embryo, Nonmammalian (PMID 31574395)
